Type: synthetic organic

Targets:
1. GluA1 [GRIA1] (antagonist, selective; human; active isomer, non-competitive)
2. GluA2 [GRIA2] (antagonist, selective; human; active isomer, non-competitive)
3. GluA3 [GRIA3] (antagonist, selective; human; active isomer, non-competitive)
4. GluA4 [GRIA4] (antagonist, selective; human; active isomer, non-competitive)

Ligand: GYKI53784